Vitamins A and D - action mechanisms
Organism: Homo sapiens. WikiPathways WP4342.
Classified as: hepatocyte; kidney cell; vitamin D signaling pathway; vitamin D metabolic pathway; vitamin A and metabolites signaling pathway

The active forms of vitamins A and D both activate nuclear receptors. The generation of the vitamin metabolites and their role in the activation of the nuclear receptors is shown in the pathway.

Steps of the pathway (the order is not curated; it follows the arrows of the diagram):
1. UV-B light leads to 7-Dehydrocholesterol
2. 7-Dehydrocholesterol is converted to Previtamin D3
3. Previtamin D3 is converted to Vitamin D3
4. Vitamin D3 leads to 25(OH)D3
5. Vitamin D3 is converted to 25(OH)D3
6. 25(OH)D3 is converted to 1,25(OH)2D3
7. 25(OH)D3 leads to 25(OH)D3
8. 1,25(OH)2D3 leads to 1,25(OH)2D3
9. 1,25(OH)2D3 binds VDR:RXR (RXRA) complex
10. Vitamin D rich diet leads to Vitamin D3
11. Vitamin D rich diet is converted to Retinol (vit A)
12. Vitamin D rich diet leads to Beta-carotene
13. Retinol (vit A) is converted to Retinal
14. Retinal is converted to Retinoic acid
15. Beta-carotene is converted to Retinal
16. 9-cis-Retinoic acid is converted to ATRA
17. 9-cis-Retinoic acid binds RXR (RARA):RXR (RXRA) complex
18. 9-cis-Retinoic acid binds RAR (RARA):RXR (RXRA) complex
19. ATRA is converted to 9-cis-Retinoic acid
20. ATRA binds RAR (RARA):RXR (RXRA) complex

Gene products (3): VDR, RXRA, RARA

Small molecules: Beta-carotene (CHEBI:17579), 7-Dehydrocholesterol (HMDB0000032), Retinol (vit A) (CHEBI:17336), Retinal (CHEBI:15035), ATRA (CHEBI:50648), 9-cis-Retinoic acid (HMDB0002369), 25(OH)D3 (CHEBI:17933), Vitamin D3 (CHEBI:28940), Previtamin D3 (HMDB0006500), 1,25(OH)2D3 (HMDB0000969)

Diagram labels: Gut; Skin; Liver; Kidney; VDRE; Nucleus; Effector cell
References:
- Mora JR et al. (2008) Vitamin effects on the immune system: vitamins A and D take centre stage. Nat Rev Immunol. PMID 19172691